Pathway: hexose metabolism
Organism: Schistosoma mansoni (Blood fluke)

Class: Carbohydrate metabolism

Member: Hexokinase, UniProt Q26609, EC 2.7.1.1
  a D-hexose + ATP => a D-hexose 6-phosphate + ADP + H(+) [RHEA:22740]
  D-mannose + ATP => D-mannose 6-phosphate + ADP + H(+) [RHEA:11028]
  D-fructose + ATP => D-fructose 6-phosphate + ADP + H(+) [RHEA:16125]
  D-glucose + ATP => D-glucose 6-phosphate + ADP + H(+) [RHEA:17825]
  Function: Catalyzes the phosphorylation of various hexoses to hexose 6-phosphate.
  Evidence for the pathway: by similarity
